grid2 (ZFIN:ZDB-GENE-040913-1)
Organism: Danio rerio
Type: Gene Ontology causal activity model

Annotated activities:
- grid2 has glutamate-gated receptor activity [PMID 15313188]
- grid2 acts causally upstream of or within ionotropic glutamate receptor signaling pathway [PMID 15313188]
Other statements:
- grid2 (located in plasma membrane) [PMID 15313188]